dicranin biosynthesis (MetaCyc pathway; reactions matched in BKMS-react)

1. [glycerolipid]-linoleate + dioxygen + ferrocytochrome b5 + H+ = [glycerolipid]-gamma-linolenate + ferricytochrome b5 + H2O
   enzyme: acyl-lipid (9-3)-desaturase (EC 1.14.19.47)
   note: natural substrates, protein
   ids: MetaCyc RXN-11680
2. [glycerolipid]-gamma-linolenate + dioxygen + ferrocytochrome b5 + H+ = [glycerolipid]-((9Z,12Z)-octadecadien-6-ynoate + H2O + ferricytochrome b5
   enzyme: acyl-lipid DELTA6-acetylenase (EC 1.14.19.38)
   note: natural substrates, protein
   ids: MetaCyc RXN-11681
3. [glycerolipid]-stearidonate + ferrocytochrome b5 + dioxygen + H+ = [glycerolipid]-dicranin + ferricytochrome b5 + H2O
   enzyme: acyl-lipid DELTA6-acetylenase (EC 1.14.19.38)
   note: natural substrates, protein
   ids: MetaCyc RXN-11682
4. [glycerolipid]-alpha-linolenate + dioxygen + ferrocytochrome b5 + H+ = [glycerolipid]-stearidonate + ferricytochrome b5 + H2O
   enzyme: acyl-lipid (9-3)-desaturase (EC 1.14.19.47)
   note: natural substrates, protein
   ids: MetaCyc RXN-8347
Gene names in square brackets are Swiss-Prot proteins with that EC number.